TMEM101 (Homo sapiens): relations recorded in Comparative Toxicogenomics Database

TMEM101 is affected by 17beta-estradiol [PMID 31614463]; 2-methylcholine [PMID 21179406]; Arsenic [PMID 25304211]; acrylamide [PMID 32763439]; aristolochic acid A [PMID 33212167]; coumarin [PMID 35688186]; hydrogen peroxide [PMID 20044591]; potassium chromate [PMID 22714537]; valproic acid [PMID 23179753, 25979313].